Pathway figure: Regulation network of the lectin genes related to immune activities
Paper: Diet-induced reconstruction of mucosal microbiota associated with alterations of epithelium lectin expression and regulation in the maintenance of rumen homeostasis. Hong Shen, et al. Sci Rep. 2017;7:3941. PMC5479827, Figure 3
Automatic matches of the figure's words to Homo sapiens gene names (unchecked): CLEC16A, ARHGAP5, EPN3, IRAK1, MCM5, PROS1, ATXN3, CBLC, AP2A2, CTSD, ATG4D, LLGL2, FLOT2, MYH9, POLR3E, CDC25A, NFKBIA, CDC20, CLEC4E, LMAN2

Caption: Regulation network of the lectin genes related to immune activities. The functions of the first neighbors were predicted by KEGG pathway analysis. Genes that show positive correlation with the 35% concentrate feeding are in red, and the genes that show negative correlation with the 35% concentrate diet are in blue. Signaling pathways are in yellow, and regulatory functions are in violet. The genes regulating the same signaling pathways are given the same line shapes and the genes and signaling pathways regulating the same functions are given the same color.
